heme degradation VI (MetaCyc pathway; reactions matched in BKMS-react)

1. protoheme + 5 reduced acceptor + 4 O2 = delta-staphylobilin + Fe2+ + formaldehyde + 5 acceptor + 4 H2O
   enzyme: heme oxygenase (staphylobilin-producing) (EC 1.14.99.48)
   note: natural substrates, generic
   ids: MetaCyc RXN-14696; BRENDA BR50750
2. protoheme + 5 reduced acceptor + 4 O2 = beta-staphylobilin + Fe2+ + formaldehyde + 5 acceptor + 4 H2O
   enzyme: heme oxygenase (staphylobilin-producing) (EC 1.14.99.48)
   note: natural substrates, generic
   ids: MetaCyc RXN-14697; BRENDA BR50751
Gene names in square brackets are Swiss-Prot proteins with that EC number.